Published model iRS1597: Monoterpenoid biosynthesis
Organism: Arabidopsis thaliana
7 reactions and 3 genes.
The model file names no subsystems; reactions are grouped by the subsystem or pathway that their identifiers have in BiGG, VMH, KEGG or MetaCyc, so a group may be only a fragment of its pathway.

1. geranyldiphosphate diphosphate-lyase (myrcene-forming) (R02009_c)
   Diphosphate + Myrcene <=> Geranyl diphosphate  (cytoplasm)
   Genes: TPS10 [AT2G24210]

2. Geranyl-diphosphate diphosphate-lyase (cyclizing, (R02006_c)
   H2O + Geranyl diphosphate => Diphosphate + Sabinene hydrate  (cytoplasm)
   Genes: TPS-CIN [AT3G25830]

3. geranyl-diphosphate diphosphate-lyase (cyclizing, Comphene-forming) (R02011_c)
   Diphosphate + Comphene <=> Geranyl diphosphate  (cytoplasm)
   Genes: TPS-CIN [AT3G25820]

4. geranyldiphosphate diphosphate lyase (pinene forming) (R05765_c)
   Geranyl diphosphate => Diphosphate + (-)-alpha-Pinene  (cytoplasm)
   Genes: TPS02 [AT4G16730]

5. geranyldiphosphate diphosphate lyase (pinene forming) (R05766_c)
   Geranyl diphosphate => Diphosphate + (-)-beta-Pinene  (cytoplasm)
   Genes: TPS02 [AT4G16730]

6. R06421_c
   (-)-alpha-Terpineol <=> H+ + Geranyl diphosphate  (cytoplasm)
   Genes: TPS-CIN [AT3G25820]

7. R06422_c
   1,8-Cineole <=> (-)-alpha-Terpineol  (cytoplasm)
   Genes: TPS-CIN [AT3G25820]